Therapeutic strategies to enhance immune checkpoint inhibitors by targeting tumor-associated macrophages (TAM)
Targeting Tumor-Associated Macrophages as a Potential Strategy to Enhance the Response to Immune Checkpoint Inhibitors. Luca Cassetta, et al. Front Cell Dev Biol. 2018;6:38. PMC5893801, F1

Potential therapeutic strategies to enhance immune checkpoint inhibitors by targeting tumor-associated macrophages (TAM). (A) Cytotoxicity of CD8+ T cell in the tumors is suppressed by immune checkpoint pathways activated by cancer cells and TAM. TAM also suppresses CD8+ T cell functions via checkpoint pathway independent mechanisms that are still under investigation. (B) Blockade of immune checkpoint pathway by antibodies for CTLA4, PD1, and PD-L1 enhances CD8+ T cell cytotoxicity. However, immune suppressive tumor microenvironment, especially TAM in it, will limit the anti-tumor efficacy of the checkpoint inhibitors. (C) Therapeutic efficacy of checkpoint inhibitors can be improved by TAM targeting through different strategies, i.e., TAM depletion (left), TAM reprogramming (central), and targeting functional molecules of TAM (right). MΦ means macrophage.

Candidate Homo sapiens genes, from OCR of the figure and alias matching: TAM, CD80, CD86, MARCO, CSF1R, ARG1
